HOXA13 (homeobox A13)
Homo sapiens, HTRIdb

Content: experimentally verified transcription factor binding to human genes, grouped by technique and paper

Chromatin Immunoprecipitation, PMID 19340300 (1):
- CDKN2A (cyclin dependent kinase inhibitor 2A)
